A biochemical reaction

Equation
D-Arginine + Acceptor + H2O <=> 5-Guanidino-2-oxopentanoate + Ammonia + Reduced acceptor

Compounds
H2O (C00001, H2O)
Ammonia (C00014, NH3)
Acceptor (C00028)
Reduced acceptor (C00030)
D-Arginine (C00792, C6H14N4O2)
5-Guanidino-2-oxopentanoate (C03771, C6H11N3O3)

Substrate-product pairs
D-Arginine / 5-Guanidino-2-oxopentanoate (RC00006)

Pathways
D-Amino acid metabolism (map00470)
Metabolic pathways (map01100)

Modules
D-Arginine racemization, D-arginine => L-arginine (M00947)

Name of this reaction: D-arginine:acceptor oxidoreductase (deaminating)
KEGG reaction R11018

Enzymes
D-arginine dehydrogenase (EC 1.4.99.6)

Orthologs
D-arginine dehydrogenase (dauA, K19746)

Comment
two-step reaction (see R11016+R11017)

Cross-references
RHEA: 43575
